3-(imidazol-5-yl)lactate salvage

Organisms with evidence: not recorded in this copy
Source: MetaCyc
The source copy stores no step order; order and directions below are inferred from shared metabolites.

Steps:
1. imidazole-lactate + NAD(P)+ <=> imidazole-pyruvate + NAD(P)H + H+ (EC 1.1.1.111; IMILACTDEHYDROG-RXN)
   enzyme: imidazol-pyruvate reductase, gene not recorded; inhibited by imidazole-pyruvate, NADPH, (indol-3-yl)pyruvate (uncompetitive)
   enzyme: imidazole-lactate oxidase, gene not recorded
2. imidazole-pyruvate + L-glutamate <=> L-histidine + 2-oxoglutarate (EC 2.6.1.38; HISTTRANSAM-RXN)
   enzyme: histidine-2-oxoglutarate aminotransferase, gene not recorded; cofactors: pyridoxal 5'-phosphate
   enzyme: histidine-2-oxooglutarate aminotransferase, gene not recorded

Identifier: PWY-5029
Synonyms: imidazole-lactate salvage
Pathway class: L-histidine Biosynthesis
Expected taxonomic range: Pseudomonadota
